A molecular map in Homo sapiens.

Reactions and influences:
1. CCL2 activates CCR2 [monocyte]
2. CCR2 [monocyte] activates firm adhesion [monocyte] (PMID 25990461, 23772028, 10227295, 17372200)
3. CCR2 [monocyte] activates RAPL:RAP1 [monocyte] (PMID 15173832, 23772028)
4. RAPL:RAP1 [monocyte] activates LFA1:Mac1 [monocyte] (PMID 10688643, 14701796, 15173832)
5. RAPL:RAP1 [monocyte] activates VLA-4 [monocyte] (PMID 19542447, 10688643, 15173832)
6. LPS activates TLR4 [monocyte]
7. TLR4 [monocyte] activates MTA1 [monocyte] (PMID 21156794)
8. TLR4 [monocyte] activates p38 (MAPK11, MAPK14, MAPK12, MAPK13) [monocyte] (PMID 23772028)
9. TLR4 [monocyte] activates ERK1/2 (MAPK3, MAPK1) [monocyte] (PMID 23772028)
10. TLR4 [monocyte] activates MAPK8 [monocyte] (PMID 23772028)
11. TLR4 [monocyte] activates CSF1 [monocyte] (PMID 20856220)
12. MTA1 [monocyte] activates TGM2 [monocyte] (PMID 21156794)
13. TGM2 [monocyte] activates firm adhesion [monocyte] (PMID 11520809, 30545030)
14. TGM2 [monocyte] activates monocyte response [monocyte] (PMID 30545030)
15. p38 (MAPK11, MAPK14, MAPK12, MAPK13) [monocyte] activates GRK2 {phosphorylated} [monocyte] (PMID 23772028)
16. GRK2 {phosphorylated} [monocyte] => GRK2 {phosphorylated} [secreted] (transport; PMID 23772028)
17. GRK2 {phosphorylated} [secreted] activates CCR2 [monocyte] (PMID 23772028)
18. ERK1/2 (MAPK3, MAPK1) [monocyte] inhibits GRK2 {phosphorylated} [monocyte] (PMID 23772028)
19. CSF1 [monocyte] => monocyte response [monocyte] (catalysed by LPS:IFNG [cytosol]; PMID 12393446, 11101873)
20. CD226 [monocyte] => CD155 [monocyte] (stimulated by SHP2 [monocyte]; PMID 23333754)
21. CD155 [monocyte] activates monocyte response [monocyte] (PMID 23333754)
22. CD99 [monocyte] activates monocyte response [monocyte] (PMID 23333754)
23. FN1 [monocyte] activates TGM2 [monocyte] (PMID 11520809, 30545030)
24. IL-4R [monocyte] activates JAK:STAT6 [monocyte] (PMID 10379910, 8698849)
25. JAK:STAT6 [monocyte] activates VCAM1 [monocyte] (PMID 10379910)
26. JAK:STAT6 [monocyte] activates PPAR gamma [monocyte] (PMID 21825981)
27. VCAM1 [monocyte] activates ERM_molecules [monocyte] (PMID 12082081)
28. VCAM1 [monocyte] activates PIK3CA [monocyte] (PMID 24337626)
29. VCAM1 [monocyte] activates RHOA [monocyte] (PMID 24337626)
30. VCAM1 [monocyte] activates Ca2+ [monocyte] (PMID 24337626)
31. ERM_molecules [monocyte] activates firm adhesion [monocyte] (PMID 12082081)
32. PIK3CA [monocyte] activates RAC1 [monocyte] (PMID 24337626)
33. RAC1 [monocyte] activates NADPH oxidase [monocyte] (PMID 24337626, 14594451)
34. NADPH oxidase [monocyte] activates ROS [monocyte] (PMID 24337626)
35. ROS [monocyte] activates MMPs (MMP1, MMP10, MMP14, MMP19, MMP2, MMP25, MMP9) [monocyte] (PMID 12842833, 24337626, 21349163)
36. ROS [monocyte] inhibits SHP2 [monocyte] (PMID 24337626)
37. ROS [monocyte] activates SRC [monocyte] (PMID 24337626)
38. CTNNA1:CDH5 [monocyte] => CDH5 {phosphorylated} [monocyte] (catalysed by MLCK (MYLK, MYLK2, MYLK3, MYLK4) [monocyte], PYK2 [monocyte]; stimulated by MMPs (MMP1, MMP10, MMP14, MMP19, MMP2, MMP25, MMP9) [monocyte], SHP2 [monocyte]; PMID 17785844, 12377953, 24337626, 10681592, 21349163, 14506071)
39. CDH5 {phosphorylated} [monocyte] activates monocyte response [monocyte] (PMID 25990461, 21190742)
40. SHP2 [monocyte] activates PECAM1 [monocyte] (PMID 23333754, 12893640)
41. SHP2 [monocyte] activates CDH5 {phosphorylated} [monocyte] (PMID 10681592)
42. PECAM1 [monocyte] activates monocyte response [monocyte] (PMID 23333754, 21190742)
43. SRC [monocyte] activates RHOA [monocyte] (PMID 25517612, 17785844)
44. RHOA [monocyte] activates ROCK1 [monocyte] (PMID 17785844, 25517612, 24337626)
45. ICAM1:LFA1:Mac1 [cytosol] activates adhesion strenghtening and intraluminal crawling [monocyte] (inhibited by ROCK1 [monocyte]; PMID 14634129, 25990461, 12574166)
46. ROCK1 [monocyte] activates MLCK (MYLK, MYLK2, MYLK3, MYLK4) [monocyte] (PMID 17785844, 25517612, 24337626)
47. Ca2+ [monocyte] activates NADPH oxidase [monocyte] (PMID 24337626, 14594451)
48. TNF [monocyte] inhibits CSF1 [monocyte] (PMID 12928370)
49. PAM3CSK4 [monocyte] => monocyte response [monocyte] (stimulated by MAPK1:MAPK8:AKT1:NFKB1:PTGS2:MAPK11 [cytosol]; PMID 29296902)
50. CXCL8 [monocyte] activates firm adhesion [monocyte] (PMID 10227295, 25990461)
51. IL4 [monocyte] activates TGM2 [monocyte] (PMID 26936936, 30545030)
52. PYK2 [monocyte] may activate SHP2 [monocyte] (PMID 23333754)
53. JAMC:LFA1:Mac1 [monocyte] activates monocyte response [monocyte] (PMID 25990461, 17625065)
54. JAML:VLA4 [monocyte] activates monocyte response [monocyte] (PMID 25990461, 18948633)
55. JAMA:LFA1:Mac1 [monocyte] activates monocyte response [monocyte] (PMID 25990461, 24065611)
56. CXCL12 [secreted] activates CXCR4 [monocyte]
57. CXCR4 [monocyte] may activate SRC [monocyte] (PMID 23772028)
58. CXCR4 [monocyte] may activate GNAI1 [monocyte] (PMID 15173832, 23772028)
59. GNAI1 [monocyte] activates cyclic AMP [monocyte] (PMID 15173832, 23772028)
60. cyclic AMP [monocyte] activates RAPGEF3 [monocyte] (PMID 15173832, 23772028)
61. RAPGEF3 [monocyte] activates RAPL:RAP1 [monocyte] (PMID 15173832, 23772028)
62. TNFR [monocyte] activates SELPLG [monocyte] (PMID 25990461)
63. TNFR [monocyte] activates ESL1 [monocyte] (PMID 25990461)
64. TNFR [monocyte] activates VCAM1 [monocyte] (PMID 25990461)
65. TNFR [monocyte] activates ICAM1 [monocyte] (PMID 25990461)
66. TNFR [monocyte] activates CD44:SELE [monocyte] (PMID 20299514)
67. TNFR [monocyte] activates SELPLG:SELE [monocyte]
68. SELPLG [monocyte] activates SELP [monocyte] (PMID 25990461)
69. SELPLG [monocyte] activates SELL [monocyte] (PMID 18948548, 25990461, 20299514)
70. SELP [monocyte] activates capture rolling [monocyte] (PMID 25990461)
71. SELP [monocyte] activates slow rolling [monocyte] (PMID 25990461, 20299514)
72. SELL [monocyte] activates slow rolling [monocyte] (PMID 25990461, 20299514)
73. ESL1 [monocyte] activates SELE [monocyte] (PMID 25990461)
74. SELE [monocyte] activates capture rolling [monocyte] (PMID 25990461)
75. SELE [monocyte] activates ERM_molecules [monocyte] (PMID 12082081)
76. ICAM1 [monocyte] activates SRC [monocyte] (PMID 17785844)
77. ICAM1 [monocyte] activates ERM_molecules [monocyte] (PMID 12082081)
78. ICAM1 [monocyte] activates Ca2+ [monocyte] (PMID 24337626)
79. CD44:SELE [monocyte] activates slow rolling [monocyte] (PMID 25990461, 10712440, 22566907, 20299514, 18948548)
80. SELPLG:SELE [monocyte] activates slow rolling [monocyte] (PMID 20299514)
81. CX3CL1 activates CX3CR1 [monocyte]
82. CX3CR1 [monocyte] activates firm adhesion [monocyte] (PMID 9782118)
83. CCL7 activates CCR2 [monocyte]
84. CCL12 activates CCR2 [monocyte]
85. VCAM1:VLA-4 [cytosol] activates firm adhesion [monocyte] (PMID 25990461, 10712440)
86. VCAM1:VLA-4 [cytosol] activates slow rolling [monocyte] (PMID 25990461)
87. IL6:CSF1 [cytosol] activates monocyte response [monocyte] (PMID 11101873)
88. IL10:CSF1 [cytosol] activates monocyte response [monocyte] (PMID 26885534)
89. IL4:CSF2 [cytosol] activates myeloid dendritic cell differentiation [monocyte] (PMID 8637918)
90. IL15:CSF2 [cytosol] activates myeloid dendritic cell differentiation [monocyte] (PMID 11581322, 8637918)
91. TNF:CSF2 [cytosol] activates myeloid dendritic cell differentiation [monocyte] (PMID 12928370)
92. PPAR gamma:CSF1 [cytosol] activates monocyte response [monocyte] (PMID 21825981)
93. PPAR gamma:CSF2 [cytosol] activates monocyte response [monocyte] (PMID 21825981)
94. IL4:IL3 [cytosol] activates monocyte response [monocyte] (PMID 27191744)
95. LPS:IL1B [cytosol] activates monocyte response [monocyte] (PMID 20856220, 26735169, 12697094, 26909287)
96. CSF1:KLF4 [cytosol] activates monocyte response [monocyte] (PMID 18390749)

Genes: CCL2, PVR, CD226, CD99, CDH5, EZR, RDX, MSN, FN1, CSF2, ICAM1, IFNG, KLF4, CSF1, MTA1, CYBA, CYBB, NCF2, NCF1, NCF4, PECAM1, PIK3CA, RAC1, ROCK1, RHOA, SELE, SELL, SELP, SELPLG, PTPN11, TGM2, TNF, VCAM1, ITGA4, ITGB1, CD44, MAPK11, MAPK1, GRK2, GNAI1, RAPGEF3, MAPK8, NFKB1, AKT1, PTGS2, CXCL8, IL3, IL1B, IL6, IL10, IL4, IL15, PTK2B, SRC, ITGB2, ITGAL, ITGAM, JAM3, JAML, F11R, JAK2, STAT6, CXCL12, TNFRSF1A, TNFRSF1B, CX3CL1, CCL7, RASSF5, MAPK14, MAPK12, MAPK13, MMP1, MMP10, MMP14, MMP19, MMP2, MMP25, MMP9, MAPK3, CTNNA1, MYLK, MYLK2, MYLK3, MYLK4

Small molecules and drugs: LPS, Ca2+, ROS, cyclic AMP

Outcomes and processes: capture rolling, firm adhesion, slow rolling, adhesion strenghtening and intraluminal crawling, myeloid dendritic cell differentiation, monocyte response

Map: Monocyte transmigration
Atlas of Inflammation Resolution.